Pathway figure: Calcium ion signaling through microglial ion channels
Paper: The role of convergent ion channel pathways in microglial phenotypes: a systematic review of the implications for neurological and psychiatric disorders. Laiana A. Quagliato, et al. Transl Psychiatry. 2018;8:259. PMC6265266, Fig. 2

Caption: a Extrusion of Ca+2 from the cytosol is accomplished by Ca+2 uptake into the ER via SERCA and Ca+2 accumulation in mitochondria. A significant Ca+2 influx and downstream activation of Ca+2-dependent intracellular pathways, among which the phosphorylation of p38 MAP kinase or the activation of the PI3K/Akt pathway, are directly involved in microglial functions such as synthesis and release of BDNF and chemotactic responses. b Activation of PI3K and PLC accompanied by a rise in intracellular Ca+2, subsequently triggers phosphorylation and hence activation of Akt. This results in the enhanced expression and activation of integrins, promoting adhesion of microglial processes to the extracellular matrix, causing reorganization of the actin cytoskeleton and leading to chemotaxis. c BDNF rapidly downregulates KCC2 through TrkB, causing a deficiency in synaptic inhibition
